7-hydroxyflavone
Mus musculus, Comparative Toxicogenomics Database, MeSH C429845

Effects on cell and tissue processes:
- 7-hydroxyflavone inhibits the reaction [tert-Butylhydroperoxide results in increased apoptotic process], in RAW 264.7 Cells (PMID 38053484)
- 7-hydroxyflavone inhibits the reaction [[Hydrogen Peroxide affects lipid oxidation] which results in increased abundance of Malondialdehyde], in RAW 264.7 Cells (PMID 38053484)
- 7-hydroxyflavone inhibits the reaction [[Lipopolysaccharides affects lipid oxidation] which results in increased abundance of Malondialdehyde], in RAW 264.7 Cells (PMID 38053484)
- 7-hydroxyflavone inhibits the reaction [[tert-Butylhydroperoxide affects lipid oxidation] which results in increased abundance of Malondialdehyde], in RAW 264.7 Cells (PMID 38053484)
- 7-hydroxyflavone inhibits the reaction [[Hydrogen Peroxide results in increased reactive oxygen species metabolic process] which results in increased abundance of Reactive Oxygen Species], in RAW 264.7 Cells (PMID 38053484)
- 7-hydroxyflavone inhibits the reaction [[Lipopolysaccharides results in increased reactive oxygen species metabolic process] which results in increased abundance of Reactive Oxygen Species], in RAW 264.7 Cells (PMID 38053484)
- 7-hydroxyflavone inhibits the reaction [Hydrogen Peroxide results in decreased superoxide dismutase activity], in RAW 264.7 Cells (PMID 38053484)
